# Benzalkonium chloride
KEGG compound C08037
Also called: Parasterol

Properties:
* Formula: C9H13NR. Cl

Classification:
* Animal drugs in Japan > 95  Agents for external use > 956  Bath and disinfectants preparations > 9562  Disinfectants preparations
* Animal drugs in Japan > 99  Agents for not mainly purpose of therapeutic > 992  Amphoteric soap and preparations > 9923  Invert soap and preparations

Comment:
* Generic compound
* R = C12H25 - C14H29
* Same as: D00857

Cross-references:
* CAS: 8001-54-5
* PubChem: 10237
* ChEBI: 3020
* NIKKAJI: J628I
